L-proline biosynthesis in Xenopus laevis (African clawed frog)

Class: Amino-acid biosynthesis

Sub-pathway: L-proline from L-glutamate 5-semialdehyde
Step 1 of 1: Pyrroline-5-carboxylate reductase 3, gene pycr3, UniProt A1L2Q8, EC 1.5.1.2
  (S)-1-pyrroline-5-carboxylate + NADPH + 2 H(+) => L-proline + NADP(+) [RHEA:14109]
  (S)-1-pyrroline-5-carboxylate + NADH + 2 H(+) => L-proline + NAD(+) [RHEA:14105]
  Location: Cytoplasm
  Function: Oxidoreductase that catalyzes the last step in proline biosynthesis, which corresponds to the reduction of pyrroline-5-carboxylate (P5C) to L-proline using NAD(P)H. Proline is synthesized from either glutamate or ornithine; both are converted to P5C, and then to proline via pyrroline-5-carboxylate reductases (PYCRs). PYCR3 is exclusively linked to the biosynthesis of proline from ornithine.
  Evidence for the pathway: by similarity
